ULK2: innate immunity interactions
Curated in InnateDB. Organism: Homo sapiens.

Complex of 3 interactors (physical association). pull down, PMID 19225151
Phosphorylation of ULK2 by MTOR (phosphorylation reaction; MTOR as enzyme, ULK2 as enzyme target). in-gel kinase assay, PMID 19225151
Phosphorylation of ATG13 by ULK2 (phosphorylation reaction; ULK2 as enzyme, ATG13 as enzyme target). in-gel kinase assay, epithelial cell, embryonic kidney cell line, PMID 19225151
RB1CC1 interacts with ULK2 (physical association). anti tag coimmunoprecipitation, epithelial cell, embryonic kidney cell line, PMID 19225151; affinity chromatography technology, PMID 20562859
SQSTM1 physically interacts with ULK2 (physical interaction). pull down, epithelial cell, kidney cell line, PMID 14702098
ULK2 interacts with ATG13 (physical association). anti tag coimmunoprecipitation, epithelial cell, embryonic kidney cell line, PMID 19225151
ULK2 interacts with ULK2 (phosphorylation reaction; ULK2 as self, ULK2 as self). in-gel kinase assay, epithelial cell, embryonic kidney cell line, PMID 19225151